Curated chemical-gene interactions, Comparative Toxicogenomics Database
Organism: Ovis aries

The compound affects the activity of protein:
- LDLR (PMID 15663186)

Compound: 4-cymene (MeSH C007210)
